Six1 (MGI:MGI:102780)
GO-CAM causal activity model. Organism: Mus musculus.

Annotated activities:
- Six1 has DNA-binding transcription factor activity [direct assay: PMID 15955062]
- Six1 has chromatin binding [genetic interaction: PMID 19008232]
- Six1 acts causally upstream of or within myoblast migration (occurs in trunk somite; results in movement of myoblast) [genetic interaction: PMID 15788460]
- Six1 acts causally upstream of or within negative regulation of transcription by RNA polymerase II (input Grem1) [direct assay: PMID 21281623]
- Six1 acts causally upstream of or within pattern specification process (occurs in otic pit) [mutant phenotype: PMID 16916509]
- Six1 acts causally upstream of or within positive regulation of transcription by RNA polymerase II (input Fgf8) [genetic interaction: PMID 21364285]
- Six1 acts causally upstream of or within positive regulation of mesenchymal cell proliferation involved in ureter development [genetic interaction: PMID 20110314]
- Six1 acts causally upstream of or within regulation of neuron differentiation [genetic interaction, mutant phenotype: PMID 15496442, PMID 22513373]
- Six1 acts causally upstream of or within pharyngeal system development (results in development of branchial arch) [genetic interaction: PMID 21364285]
- Six1 acts causally upstream of or within positive regulation of transcription by RNA polymerase II (input Neurog1) [genetic interaction: PMID 22513373]
- Six1 acts causally upstream of or within outflow tract morphogenesis [genetic interaction: PMID 21364285]
- Six1 acts causally upstream of or within embryonic cranial skeleton morphogenesis [genetic interaction: PMID 20515681]
- Six1 acts causally upstream of or within positive regulation of branching involved in ureteric bud morphogenesis [genetic interaction: PMID 21281623]
- Six1 acts causally upstream of or within ureter smooth muscle cell differentiation (occurs in ureter; results in acquisition of features of smooth muscle cell) [mutant phenotype: PMID 20110314]
- Six1 acts causally upstream of or within pattern specification process (occurs in 3rd branchial pouch) [genetic interaction: PMID 16530750]
- Six1 acts causally upstream of or within myoblast migration (occurs in forelimb; results in movement of myoblast) [genetic interaction: PMID 15788460]
- Six1 acts causally upstream of or within positive regulation of secondary heart field cardioblast proliferation (occurs in heart) [genetic interaction: PMID 21364285]
- Six1 acts causally upstream of or within otic vesicle development (results in development of otic pit) [mutant phenotype: PMID 16916509]
- Six1 acts causally upstream of or within sensory perception of sound [mutant phenotype: PMID 12874121]
- Six1 acts causally upstream of or within neuron fate specification [genetic interaction: PMID 22513373]
- Six1 acts causally upstream of or within otic vesicle development [genetic interaction: PMID 22513373]
- Six1 acts causally upstream of or within anatomical structure development (results in development of 2nd branchial arch) [genetic interaction: PMID 16530750]
- Six1 acts causally upstream of or within positive regulation of transcription by RNA polymerase II (input Neurod1) [genetic interaction: PMID 22513373]
- Six1 acts causally upstream of or within ureteric bud development (results in development of ureteric bud) [mutant phenotype: PMID 12783782]
- Six1 acts causally upstream of or within embryonic skeletal system morphogenesis [genetic interaction: PMID 15788460]
- Six1 acts causally upstream of or within branching involved in ureteric bud morphogenesis [genetic interaction: PMID 12783782]
- Six1 acts causally upstream of or within regulation of gene expression [genetic interaction: PMID 21884692]
- Six1 acts causally upstream of or within regulation of synaptic assembly at neuromuscular junction [genetic interaction: PMID 21884692]
- Six1 acts causally upstream of or within facial nerve morphogenesis [mutant phenotype: PMID 12874121]
- Six1 acts causally upstream of or within epithelial cell differentiation (occurs in thymus primordium; results in acquisition of features of epithelial cell) [mutant phenotype: PMID 16530750]
- Six1 acts causally upstream of or within thyroid gland development (results in development of thyroid gland) [mutant phenotype: PMID 16530750]
- Six1 acts causally upstream of or within positive regulation of transcription by RNA polymerase II (input Slc12a2) [direct assay: PMID 15955062]
- Six1 acts causally upstream of or within thymus development (results in development of thymus primordium) [mutant phenotype: PMID 16530750]
- Six1 acts causally upstream of or within regulation of protein localization [genetic interaction: PMID 21884692]
- Six1 acts causally upstream of or within aorta morphogenesis [genetic interaction: PMID 21364285]
- Six1 acts causally upstream of or within skeletal system morphogenesis [mutant phenotype: PMID 12874121]
- Six1 acts causally upstream of or within inner ear morphogenesis [genetic interaction: PMID 15788460]
- Six1 acts causally upstream of or within middle ear morphogenesis [mutant phenotype: PMID 12874121]
- Six1 acts causally upstream of or within skeletal muscle tissue development (results in development of forelimb) [genetic interaction: PMID 15788460]
- Six1 acts causally upstream of or within cochlea morphogenesis [mutant phenotype: PMID 12874121]
- Six1 acts causally upstream of or within organ induction [mutant phenotype: PMID 12783782]
- Six1 acts causally upstream of or within regulation of DNA-templated transcription [direct assay: PMID 14628042]
- Six1 has protein binding; input Smarca4 [physical interaction: PMID 22513373]
- Six1 has protein binding; input Neurod1 [physical interaction: PMID 22513373]
- Six1 has protein binding; input Neurog1 [physical interaction: PMID 22513373]
- Six1 has protein binding; input Tbx18 [physical interaction: PMID 20110314]
- Six1 has protein binding; input Smarcc2 [physical interaction: PMID 22513373]
- Six1 has sequence-specific DNA binding; input Myog [direct assay: PMID 9826681]
- Six1 has sequence-specific DNA binding; input Aldoa [direct assay: PMID 9826681]
- Six1 has sequence-specific DNA binding; input Pax3 [direct assay: PMID 17098221]
Other statements:
- Six1 (located in nucleus) [direct assay: PMID 14628042]
- Six1 (part of transcription regulator complex) [physical interaction: PMID 19008232]